A KEGG ortholog group

Functional classification:
* KEGG Orthology (KO) > Brite Hierarchies > Protein families: signaling and cellular processes > G protein-coupled receptors
* G protein-coupled receptors > Others > Others > Bacterial rhodopsin

Name of this ortholog: sensory rhodopsin
KEGG ortholog K04643
Symbol: sop

Cross-references:
* COG: COG5524
* TC: 3.E.1.3

References:
* Seidel R et al. The primary structure of sensory rhodopsin II: a member of an additional retinal protein subgroup is coexpressed with its transducer, the halobacterial transducer of rhodopsin II. Proc Natl Acad Sci U S A 92:3036-40 (1995) PMID:7708770
